Type: synthetic organic

Targets:
1. δ receptor [OPRD1] (agonist; pEC50 8.7; human; PMID 38810170)
2. μ receptor [OPRM1] (agonist; pEC50 9.4; human; PMID 38810170)

Ligand: atoxifent